A scenario is the conversion of a defined substrate into a defined product. Each reaction list is pooled over the scenarios named above it and their alternative paths, so a single conversion may use only some of its reactions.

Scenarios: Octopamine to Homoprotocatechuate; Tyramine to Homoprotocatechuate
  H2O + O2 + Tyramine => NH3 + H2O2 + 4-Hydroxyphenylacetaldehyde (EC 1.4.3.21, 1.4.3.4, 1.4.3.6)
  H2O + NAD + 4-Hydroxyphenylacetaldehyde => NADH + 2 H+ + 4-Hydroxyphenylacetate (EC 1.2.1.29, 1.2.1.5, 1.2.1.53)
  NADH + O2 + H+ + 4-Hydroxyphenylacetate => H2O + NAD + Homoprotocatechuate (EC 1.14.13.3, 1.14.14.9)
  O2 + Homoprotocatechuate => H+ + 5-Carboxymethyl-2-hydroxymuconic semialdehyde (EC 1.13.11.15)
  H2O + NAD + alpha-Tolualdehyde <=> NADH + H+ + PACT (EC 1.2.1.39, 1.2.1.5)
  NADH + O2 + H+ + 3-Hydroxyphenylacetate => H2O + NAD + Homoprotocatechuate (EC 1.14.13.3, 1.14.14.9)
  Octopamine => NH3 + 4-Hydroxyphenylacetaldehyde (EC 4.2.1.87)

Name of this SEED subsystem: Aromatic Amin Catabolism